Drug: Molnupiravir (JAN/USAN)
KEGG drug D11943
Also called: Lagevrio (TN)

## Properties
  Formula: C13H19N3O7
  Exact mass: 329.1223
  Mol weight: 329.31

## Efficacy
  Antiviral, RNA polymerase inhibitor

## Diseases
  Coronavirus disease 2019

## Targets
  SARS coronavirus replicase

## Pathways of the targets
  Viral genome structure (ko03230)
  Coronavirus disease - COVID-19 (ko05171)

## Class
  Antiviral
  DG03174  Anti-SARS-CoV-2 agent

## Products
  Other

## Classification
  Anatomical Therapeutic Chemical (ATC) classification > J ANTIINFECTIVES FOR SYSTEMIC USE > J05 ANTIVIRALS FOR SYSTEMIC USE > J05A DIRECT ACTING ANTIVIRALS > J05AB Nucleosides and nucleotides excl. reverse transcriptase inhibitors > J05AB18 Molnupiravir
  Therapeutic category of drugs in Japan > 6  Agents against pathologic organisms and parasites > 62  Chemotherapeutics > 625  Antivirals > 6250  Antivirals
  Drug groups > Antiviral > DG03174  Anti-SARS-CoV-2 agent
  Drug classes > Antiviral > DG03174  Anti-SARS-CoV-2 agent
  Antimicrobials > Antivirals > Genome replication inhibitor > Other inhibitor
  New drug approvals in the USA [br08319.html] > New molecular entities and new therapeutic biological products
  New drug approvals in Japan [br08318.html] > Drugs with new active ingredients
  New drug approvals in the USA, Europe and Japan [br08328.html] > Approval dates by FDA, EMA and PMDA

## Comment
  Ribonucleoside analogue
  Treatment of infections caused by RNA viral pathogens, including SARS-CoV-2
  Therapeutic category: 6250
  ATC code: J05AB18
  Product: D11943<JP/US>

## Cross-references
  CAS: 2492423-29-5
  PubChem: 497620356
  PDB-CCD: XMO[PDBj]
